Testosterone (made or released through Akr1d1)
Organism: Mus musculus

Receptors in cell-cell communication lists:
Ar (Androgen receptor): listed by CellChatDB v2; Testosterone signalling; non-protein signaling